Causal activity model. Organism: Mus musculus.

1. activity of Gusb [PMID 21944884]
   is causally upstream of or within gene expression [PMID 21944884]

2. activity of Gusb [PMID 21944884]
   is causally upstream of or within regulation of catalytic activity [PMID 21944884]

3. activity of Gusb [PMID 21944884]
   is causally upstream of or within step 4 (protein catabolic process) [PMID 21944884]

4. protein catabolic process
   input: Eln [PMID 21944884]

5. activity of Gusb [PMID 21944884]
   is causally upstream of or within step 6 (aorta development) [PMID 21944884]

6. aorta development
   aortic dilatation

7. peptidase activity, enabled by Ctsb [PMID 21944884]

8. peptidase activity, enabled by Ctsk [PMID 21944884]

9. peptidase activity, enabled by Ctsd [PMID 21944884]

10. peptidase activity, enabled by Mmp12 [PMID 21944884]
Other statements:
- Gusb
- aorta development
- molecular_function

Gene products: Ctsb, Ctsd, Ctsk, Eln, Gusb, Mmp12

Model: Gusb, CtsB, CtsK, CtsD, Mmp12 mouse PMID:21944884